Activation of the smoothened signaling pathway by SHH, which relieves SMO inhibition by PTCH2 (Human).
GO-CAM causal activity model. Organism: Homo sapiens.

Steps, upstream to downstream:
1. morphogen activity, enabled by SHH [direct assay: PMID 29995851]
   occurs in: extracellular region [PMID 35231446]
   part of: smoothened signaling pathway [PMID 29995851]
   directly negatively regulates (-) step 2 (PTCH2 intramembrane lipid carrier activity) [direct assay: PMID 29995851]
2. intramembrane lipid carrier activity, enabled by PTCH2 [sequence similarity: GO_REF:0000024]
   cholesterol (located in external side of plasma membrane) => cholesterol (located in cytoplasmic side of plasma membrane) [PMID 37611095]
   occurs in: non-motile cilium membrane [GO_REF:0000024]
   part of: negative regulation of smoothened signaling pathway [GO_REF:0000024]
   removes input for (-) step 3 (SMO G protein-coupled receptor activity) [direct assay: PMID 37611095]
3. G protein-coupled receptor activity, enabled by SMO [direct assay: PMID 31168089]
   input: GNAI1 [PMID 31168089]
   occurs in: non-motile cilium membrane [PMID 22072986]
   part of: smoothened signaling pathway [PMID 31168089]
   small-molecule activator (+): cholesterol (located in external side of plasma membrane)
   directly positively regulates (+) step 4 (GNAI1 G protein activity) [direct assay: PMID 31168089]
4. G protein activity, enabled by GNAI1 [direct assay: PMID 33762731]
   occurs in: cytoplasmic side of plasma membrane [PMID 12135370]
   part of: adenylate cyclase-inhibiting G protein-coupled receptor signaling pathway [PMID 34239069]
Other statements:
- external side of plasma membrane

Gene products: GNAI1, PTCH2, SHH, SMO